Pathway: D-ribose degradation
Organism: Cutibacterium acnes (strain DSM 16379 / KPA171202) (Propionibacterium acnes)

Class: Carbohydrate metabolism

Sub-pathway: D-ribose 5-phosphate from beta-D-ribopyranose
Step 1 of 2: D-ribose pyranase, gene rbsD (PPA0019), UniProt Q6ABP6, EC 5.4.99.62
  beta-D-ribopyranose = beta-D-ribofuranose [RHEA:25432]
  Location: Cytoplasm
  Evidence for the pathway: by sequence model
